Pathway figure: 3D Adipose Tissue Culture Links the Organotypic Microenvironment to Improved Adipogenesis
Paper: 3D Adipose Tissue Culture Links the Organotypic Microenvironment to Improved Adipogenesis. Joanne X. Shen, et al. Adv Sci (Weinh). 2021 Aug;8(16):2100106. PMC8373086, F7

Caption: Schematic depiction of the key molecular mediators that link the 3D spheroid microenvironment to phenotypic improvements. Green and red arrows indicate activity of the respective factor or signaling pathway in 3D spheroids compared to 2D culture.
